Organism: Pseudomonas aeruginosa PAO1
Location: Cytoplasmic
General function: Translation, ribosomal structure and biogenesis

Metabolites
S-Adenosylhomocysteine

Gene Ontology
Function: binding; catalytic activity; methyltransferase activity; nucleic acid binding; RNA binding; RNA methyltransferase activity; transferase activity; transferase activity, transferring one-carbon groups
Process: cellular macromolecule metabolic process; macromolecule metabolic process; metabolic process; RNA metabolic process; RNA processing

Protein: Uncharacterized tRNA/rRNA methyltransferase yibK (yibK, PA5127)